# Ptdss2, phosphatidylserine synthase 2 (Mus musculus)

Lipid-related gene in the LIPID MAPS Proteome Database (LMP001064). Gene ID 27388. UniProt Q9Z1X2.

Synonyms: AI481134; AI988017; PSS2
Alternate names: phosphatidylserine synthase 2; PSS-2; ptdSer synthase 2; serine-exchange enzyme II
Map Location: 7 F5 7
EC Number: 2.7.8.29
Catalytic Activity: L-1-phosphatidylethanolamine + L-serine = L-1- phosphatidylserine + ethanolamine.
Disruption Phenotype: Null mice exhibit a reduction of more than 95% in serine exchange in testis and approximately 90% reduction in brain and liver. Testis weight is reduced and some animals are infertile. Elimination of either Pss1 or Pss2, but not both, is compatible with mouse viability. Mice can tolerate as little as 10% serine-exchange activity and are viable with small amounts of phosphatidylserine and phosphatidylethanolamine content. {ECO:0000269 PubMed:12361952, ECO:0000269 PubMed:18343815}.
Enzyme Regulation: Almost complete inhibition by ethanolamine in both the mitochondria-associated membrane (MAM) and endoplasmic reticulum (ER) per se. {ECO:0000269 PubMed:10938271}.
Function: Catalyzes a base-exchange reaction in which the polar head group of phosphatidylethanolamine (PE) or phosphatidylcholine (PC) is replaced by L-serine. PTDSS2 is specific for phosphatatidylethanolamine and does not act on phosphatidylcholine. {ECO:0000269 PubMed:10432300}.
Pathway: Phospholipid metabolism; phosphatidylserine biosynthesis.
Similarity: Belongs to the phosphatidyl serine synthase family. {ECO:0000305}.
Subcellular Location: Endoplasmic reticulum membrane {ECO:0000269 PubMed:10938271}; Multi-pass membrane protein {ECO:0000269 PubMed:10938271}. Note=Highly enriched in the mitochondria-associated membrane (MAM).
Tissue Specificity: Highly expressed in testis. Detected at lower levels in kidney and heart. {ECO:0000269 PubMed:10432300, ECO:0000269 PubMed:12361952}.
KEGG pathways: Glycerophospholipid metabolism; Metabolic pathways
GO function: CDP-diacylglycerol-serine O-phosphatidyltransferase activity (IMP)
GO process: phosphatidylserine biosynthetic process (IMP)
GO component: endoplasmic reticulum membrane (IDA); integral component of membrane (IEA); intracellular (IDA); membrane (IDA)
Domains: Phosphatidyl serine synthase